Relations of Homo sapiens MARS1 in PhosphoSitePlus, through Pathway Commons

MARS1 has its phosphorylation controlled by EIF2AK4 [PMID 22106287, 25814448]; MAPK3 [PMID 18669648, 19413330, 20393185, 20562096, 20686112, 21857030 and 7 more].
MARS1 has its state changed by MAPK3 [PMID 5338216, 5572099, 10567402, 14975237, 18644867, 18669648 and 15 more].